Organism: Arabidopsis thaliana

Ligands in cell-cell communication lists:
PAP3 (Purple acid phosphatase 3): listed by PlantPhoneDB; from IntAct

Receptor: AT1G61370